A KEGG ortholog group

[Pathways]
* MAPK signaling pathway (map04010)
* Cell cycle (map04110)
* Progesterone-mediated oocyte maturation (map04914)
* MicroRNAs in cancer (map05206)

[Functional classification]
* KEGG Orthology (KO) > Brite Hierarchies > Protein families: metabolism > Protein phosphatases and associated proteins
* KEGG Orthology (KO) > Brite Hierarchies > Protein families: genetic information processing > Chromosome and associated proteins
* KEGG Orthology (KO) > Brite Hierarchies > Protein families: genetic information processing > DNA repair and recombination proteins
* Enzymes > 3. Hydrolases > 3.1  Acting on ester bonds > 3.1.3  Phosphoric-monoester hydrolases > 3.1.3.48  protein-tyrosine-phosphatase
* Protein phosphatases and associated proteins > Protein tyrosine phosphatases (PTPs) > Class III PTPs > CDC25s
* Chromosome and associated proteins > Eukaryotic type > Centrosome formation proteins > Centrosome duplication proteins > Centriole replication proteins
* DNA repair and recombination proteins > Eukaryotic type > Check point factors > Other check point factors

Name of this ortholog: M-phase inducer phosphatase 2
KEGG ortholog K05866
Symbol: CDC25B
EC: 3.1.3.48

[Genes in model organisms]
* Homo sapiens (human): CDC25B
* Mus musculus (house mouse): Cdc25b
* Drosophila melanogaster (fruit fly): stg
* Rattus norvegicus (rat): Cdc25b
* Danio rerio (zebrafish): cdc25b

[Cross-references]
* GO: 0004725

[References]
* Karlsson-Rosenthal C and Millar JB. Cdc25: mechanisms of checkpoint inhibition and recovery. Trends Cell Biol 16:285-92 (2006) doi:10.1016/j.tcb.2006.04.002
* Schmitt E et al. CHK1 phosphorylates CDC25B during the cell cycle in the absence of DNA damage. J Cell Sci 119:4269-75 (2006) doi:10.1242/jcs.03200
* Vidwans SJ et al. Mitotic regulators govern progress through steps in the centrosome duplication cycle. J Cell Biol 147:1371-8 (1999) doi:10.1083/jcb.147.7.1371
